Reaction: (1S,5S)-carveol + NADP(+) = (R)-(+)-citronellal + NADPH
Not balanced or not checked.
Compounds:
- (1S,5S)-carveol (MNXM4886; chebi:232), C10H16O, charge 0, SMILES C=C(C)[C@H]1CC=C(C)[C@@H](O)C1
- NADP(+) (MNXM5; chebi:58349), C21H25N7O17P3, charge -3, SMILES NC(=O)C1=CC=C[N+]([C@@H]2O[C@H](COP(=O)([O-])OP(=O)([O-])OC[C@H]3O[C@@H](N4C=NC5=C4N=CN=C5N)[C@H](OP(=O)([O-])[O-])[C@@H]3O)[C@@H](O)[C@H]2O)=C1
- (R)-(+)-citronellal (MNXM5387; chebi:299), C10H18O, charge 0, SMILES CC(C)=CCC[C@@H](C)CC=O
- NADPH (MNXM738702; chebi:57783), C21H26N7O17P3, charge -4, SMILES NC(=O)C1=CN([C@@H]2O[C@H](COP(=O)([O-])OP(=O)([O-])OC[C@H]3O[C@@H](N4C=NC5=C4N=CN=C5N)[C@H](OP(=O)([O-])[O-])[C@@H]3O)[C@@H](O)[C@H]2O)C=CC1

The same reaction in each source database:
- ModelSEED: NADP + 3 H+ + (4S,6S)-cis-Carveol = NADPH + (R)-(+)-Citronellal

Names: alcohol dehydrogenase [NAD(P)+]; ALCOHOL-DEHYDROGENASE-NADP+-RXN.c.metaexp.CPD-10052_CPD-12885_NADP_NADPH; alcohol dehydrogenase [NAD(P)]; alcohol:NAD(P)+ oxidoreductase; aldehyde reductase (NADPH/NADH); retinal reductase; alcohol dehydrogenase [NAD(P)(+)]
EC numbers: 1.1.1.71 (alcohol dehydrogenase [NAD(P)(+)])
Source identifiers: ModelSEED rxn35854
MetaNetX MNXR181190
